Pathway: protein pupylation
Organism: Corynebacterium glutamicum (strain R)

Class: Protein modification

Member: Pup--protein ligase, gene pafA (cgR_1554), UniProt A4QE80, EC 6.3.1.19
  ATP + [prokaryotic ubiquitin-like protein]-L-glutamate + [protein]-L-lysine = ADP + phosphate + N(6)-([prokaryotic ubiquitin-like protein]-gamma-L-glutamyl)-[protein]-L-lysine.
  Evidence for the pathway: by sequence model
